Organism: Homo sapiens
Source: CellChatDB, pathway

Members (16):
1. BAMBI, DCN, EMILIN1, FMOD, FST, INHBA, INHBB, INHBC, INHBE, LEFTY1, LEFTY2, LTBP1, TGFB1, TGFB2, TGFB3, THBS1

Category: TGFb